Reaction: NADH + H+ + 2 Ferricytochrome c <-> NAD+ + 2 Ferrocytochrome c (SABIO-RK)

Homo sapiens: NADH dehydrogenase (EC 1.6.99.3). Source: Characterization of human neutrophil leukotriene B4 omega-hydroxylase as a system involving a unique cytochrome P-450 and NADPH-cytochrome P-450 reductase (PMID 3127205).
  H+ + Ferricytochrome c + NADH => NAD+ + Ferrocytochrome c; tissue neutrophil; concentration(NADH) 0 to 0.0001 M, Km(NADH) 1e-06 M, concentration(Ferricytochrome c) 7.5e-05 M, Vmax 1.333e-06 mol s^-1 g^-1